Macrophage membrane-biomimetic selenylated Poria cocos polysaccharide nanoparticles attenuate acute pancreatitis injury
Macrophage-mimicking nanotherapy for attenuation of acute pancreatitis. Fengyu Shi, et al. Mater Today Bio. 2025 Feb;30(NA). PMC11733200, S1

Macrophage membrane-biomimetic selenylated Poria cocos polysaccharide nanoparticles attenuate acute pancreatitis injury. Firstly, selenylated Poria cocos polysaccharide nanoparticles (Se-P) formed uncoated selenylated Poria cocos polysaccharide lipid nanoparticles (Se-PP) by thin-film hydration method with liposomes, then further combined with extracted macrophage membrane (CM) proteins to form macrophage membrane-biomimetic selenylated Poria cocos polysaccharide nanoparticles (mSe-PP). Subsequently, different formulations were intravenously injected to treat acute pancreatitis in mice. mSe-PP accumulated in the pancreatic microenvironment of inflammation, interfering with the recruitment of macrophages and neutrophils. It alleviated the severity of inflammation by inhibiting the expression and secretion of pro-inflammatory factors in macrophages. Simultaneously, it reversed autophagy pathway damage by inhibiting the AKT/mTOR pathway in macrophages, thereby reducing the production of ROS and cell apoptosis

Text mining of the figure suggests these Homo sapiens genes: PLXNB1, SELENOP, MMEL1, MTOR, AKT1, AKT2, AKT3, GTF2H1, SQSTM1, KHDRBS1, NUP62, DCTN4, MAP1LC3A
